suillin
Azumapecten farreri, Comparative Toxicogenomics Database, MeSH C061636

Effects on cell and tissue processes:
- [sodium arsenite affects hydrocarbon metabolic process] which results in decreased abundance of suillin, in Gills (PMID 36459772)
